Pathway figure: Graphical representation of the proposed pathway involved in bacterial PDG stimulated FM inflammation and membrane weakening
Paper: Intermediate Signaling Mechanisms Regulating Human Fetal Membrane Responses to Gram-Positive Bacterial Peptidoglycan. Hanah M Georges, et al. Am J Reprod Immunol. 2025 Jun;93(6). PMC12124414, F5
Automatic matches of the figure's words to Homo sapiens gene names (unchecked): TLR2, TLR8, MMP9, MMP1, NLRP3

Caption: PDG stimulates TLR2 which utilizes NFκB to induce miR-146a-3p expression. miR-146a-3p binds and activates TLR8. Downstream of TLR8, MAPK (p38 and ERK) and p65 NFκB drive 1) the IL-8 chemokine response; 2) the uric acid-mediated NLRP3 inflammasome-mediated IL-1β response, and 3) production of mediators of membrane weakening, MMP1 and PGE2. Independent of p65 NFκB and MAPK signaling, PDG mediates FM MMP9 production putatively through another TLR8-activating DAMP
